Relations of Homo sapiens MT1G in Comparative Toxicogenomics Database, through Pathway Commons
This database curates links between chemicals and genes. Its gene-to-gene pairs are inferred by rule, often only because both genes are linked to the same chemical, so the cited papers may not show a direct effect.

MT1G has its expression controlled by GPER1 [PMID 19153601]; IFNA1 [PMID 20370541]; IFNA13 [PMID 20370541]; IL1A [PMID 22722935]; NOG [PMID 27188386]; TNF [PMID 22722935].
MT1G has its state changed by ABCC1 [PMID 12018890, 23052202, 26598702]; AQP9 [PMID 15336539, 16968895, 19100828, 23563754, 25953102, 26598702]; CSF3 [PMID 22940758, 26598702]; SLC2A1 [PMID 17064664, 26598702].
MT1G is affected by (-)-epigallocatechin 3-gallate [PMID 35701726]; 17beta-estradiol [PMID 17982697, 19153601, 20106945, 21632981]; 2,2',4,4',5,5'-hexachlorobiphenyl [PMID 20638727]; 2,3,7,8-tetrachlorodibenzodioxine [PMID 20106945, 21632981]; 2-palmitoylglycerol [PMID 37199045]; 3-cyanoalanine [PMID 22639083]; 4,4'-sulfonyldiphenol [PMID 31601247]; Arsenic [PMID 32525701]; Arsenic Trioxide [PMID 15725085, 19128835, 19417148, 26598702, 26705709, 27829220]; BKM120 [PMID 36139627]; Copper [PMID 2830259, 20971185, 22971577, 24690739, 25167922]; Delta(9)-tetrahydrocannabinol [PMID 26504004]; Lactic Acid [PMID 30851411]; N,N,N',N'-tetrakis(2-pyridylmethyl)ethylenediamine [PMID 19013360]; N-acetyl-L-cysteine [PMID 18723479, 29408318]; N-methyl-4-phenylpyridinium [PMID 32870474]; Salinomycin [PMID 22215106]; Silver [PMID 24974767, 26014281, 28959546]; Terfenadine [PMID 32870474]; Tolmetin glucuronide [PMID 26528891]; Vincristine [PMID 23649840]; Zinc deficiency [PMID 2830259, 11168427, 15226459, 16870260, 18593933, 22971577]; afimoxifene [PMID 19153601]; aflatoxin B1 [PMID 20106945, 21632981, 21641981, 27153756]; amiodarone [PMID 19774075, 36586010].
MT1G is affected by aristolochic acid A [PMID 33212167]; avobenzone [PMID 31016361]; azaspiracid [PMID 28939011]; bathocuproine disulfonic acid [PMID 15477007]; benzene [PMID 21843810]; benzo[a]pyrene [PMID 20064835, 20106945, 21632981, 21871943, 27901495]; beta-naphthoflavone [PMID 32858204]; bis(2-ethylhexyl) phthalate [PMID 28412506]; bisphenol A [PMID 30903817]; cadmium atom [PMID 2830259, 15952643, 16439709, 16827180, 17590860, 22562489 and 8 more]; cadmium dichloride [PMID 19426795, 26314618, 26472158, 28802572, 29408318, 35027733]; caffeine [PMID 11793227]; cannabidiol [PMID 26504004]; captan [PMID 32870474]; chloropicrin [PMID 26352163]; copper(II) chloride [PMID 19789329, 32870474]; copper(II) oxide [PMID 22077320]; copper(II) sulfate [PMID 16283523, 19549813, 20599845]; cyclosporin A [PMID 20106945, 21632981, 27989131]; deguelin [PMID 33512557]; dexamethasone [PMID 16144937]; dinophysistoxin 1 [PMID 28939011]; dioxygen [PMID 24236059]; disulfiram [PMID 19789329, 24690739]; dorsomorphin [PMID 27188386].
MT1G is affected by doxorubicin [PMID 16579640]; elesclomol [PMID 18723479]; entinostat [PMID 27188386, 32870474]; ferbam [PMID 32870474]; gamma-linolenic acid [PMID 20664735]; hydrogen peroxide [PMID 12414654]; lead diacetate [PMID 22839698]; leflunomide [PMID 28988120]; lithium chloride [PMID 23527032]; medroxyprogesterone acetate [PMID 18497975]; menadione [PMID 12414654, 20044591]; mercury dibromide [PMID 26272509, 27188386]; methylmercury chloride [PMID 28001369, 32870474]; motexafin gadolinium [PMID 15867382, 16357179]; nickel atom [PMID 24768652, 25583101]; nickel sulfate [PMID 16780908]; okadaic acid [PMID 28939011]; organoselenium compound [PMID 25167922]; oxidopamine [PMID 32870474]; p-chloromercuribenzoic acid [PMID 26272509, 27188386]; paracetamol [PMID 11793227, 21420995]; paraquat [PMID 32870474]; parathion [PMID 17982697]; phenylmercury acetate [PMID 26272509, 27188386]; polychlorobiphenyl [PMID 21334430].
MT1G is affected by potassium dichromate [PMID 23718831]; progesterone [PMID 18037150, 21795739]; pyrrolidine dithiocarbamate [PMID 15477007]; quercetin [PMID 21632981]; quinolin-8-ol [PMID 21632981]; rotenone [PMID 32870474, 33512557, 36586010]; silicon dioxide [PMID 23806026]; silver molecular entity [PMID 32447489]; sirolimus [PMID 25307878]; sodium arsenite [PMID 11693492, 12679051, 24516582, 25266719, 26472158, 29408318 and 1 more]; sotorasib [PMID 36139627]; sulforaphane [PMID 26833863]; temozolomide [PMID 31758290]; tert-butyl hydroperoxide [PMID 12414654]; thioacetamide [PMID 11793227]; thiram [PMID 32870474]; trametinib [PMID 36139627]; trichostatin A [PMID 28542535]; urethane [PMID 28818685]; valproic acid [PMID 23179753, 23527032, 25192806, 25979313, 26272509, 27188386 and 2 more]; zidovudine [PMID 20370541]; zinc acetate [PMID 16357179]; zinc dichloride [PMID 16870260, 35027733]; zinc sulfate [PMID 12756304, 15226459, 16330358, 19013360, 22722935]; ziram [PMID 32870474].
MT1G is affected by zoledronic acid [PMID 24714768].